# HHIP
Organism: Homo sapiens
Protein name: Hedgehog-interacting protein

Receptors in cell-cell communication lists:
IHH (Indian hedgehog protein): listed by HPMR (via LIANA); most lists have ligand and receptor the other way round
PTCH1+SMO: listed by OmniPath ligrecextra; inhibition
PTCH2+SMO: listed by OmniPath ligrecextra; inhibition